lncRNA: Evf2
Species: Homo sapiens
Database: OmniPath curated lncRNA targets

Targets, direction not stated (1):
- DLX2 (distal-less homeobox 2): lncrnadb; PMID 16705037
